GNAS-AS1 (Homo sapiens): relations recorded in Comparative Toxicogenomics Database
This database curates links between chemicals and genes. Its gene-to-gene pairs are inferred by rule, often only because both genes are linked to the same chemical, so the cited papers may not show a direct effect.

GNAS-AS1 has its expression controlled by NOG [PMID 27188386].
GNAS-AS1 is affected by acrylamide [PMID 32763439]; aflatoxin B1 [PMID 27153756]; benzo[a]pyrene [PMID 27901495]; bisphenol A [PMID 31715268]; cisplatin [PMID 27392435]; dorsomorphin [PMID 27188386]; mercury dibromide [PMID 26272509, 27188386]; p-chloromercuribenzoic acid [PMID 26272509, 27188386]; phenylmercury acetate [PMID 26272509, 27188386]; sodium arsenite [PMID 25879800]; temozolomide [PMID 31758290]; valproic acid [PMID 24383497, 26272509, 27188386, 28001369].